10-Deoxygeniposide tetraacetate
KEGG compound C11664

## Properties
Formula: C25H32O13
Exact mass: 540.1843
Mol weight: 540.5138

## Classification
Glycosides > O-glycosides > Iridoid glycosides

## Cross-references
PubChem: 13829
ChEBI: 694
NIKKAJI: J1.298.824I
